Working model outlining the proposed mechanism
Fat-1 Ameliorates Metabolic Dysfunction-Associated Fatty Liver Disease and Atherosclerosis through Promoting the Nuclear Localization of PPARα in Hamsters. Wenxi Zhang, et al. Research (Wash D C). 2025 Mar 06;8(NA). PMC11884683, F9

A working model outlining the proposed mechanism. Elevation of endogenous n-3 PUFAs and their derived specialized pro-resolving mediators (SPMs) via jugular vein injection of AAV9-Fat-1 in hamsters. n-3 PUFAs act as signaling molecules and activate the hepatic PPARα signaling pathway by increasing its nuclear localization to facilitate PPARα entry into the nucleus, which enhances fatty acid oxidation and inhibits lipid de novo synthesis and p38 mitogen-activated protein kinase (MAPK)/cPLA2-mediated inflammatory pathways, ultimately mitigating hyperlipidemia, MAFLD, and atherosclerosis. HDHA, hydroxydocosahexaenoic acid; 19,20-EDP, 19,20-epoxydocosapentaenoic acid; FAO, fatty acid β-oxidation

Candidate Homo sapiens genes, from OCR of the figure and alias matching: TG, PUM3, MAPK1, MAPK3, MAPK11, MAPK12, MAPK13, MAPK14, MAPK8, MAPK9, MAPK10, CRK, AIMP2, GRAP2, AHSA1, POLDIP2, PLA2G4A, KAT5, PPARA, TIMP1
